Organism: Homo sapiens

Subunits
DNA (cytosine-5)-methyltransferase 3B (DNMT3B, UniProt Q9UBC3), EC 2.1.1.37. Required for genome-wide de novo methylation and is essential for the establishment of DNA methylation patterns during development. DNA methylation is coordinated with methylation of histones. May preferentially methylates nucleosomal DNA within the nucleosome core region. May function as transcriptional co-repressor by associating with CBX4 and independently of DNA methylation. Seems to be involved in gene silencing (By similarity). In association with DNMT1 and via the recruitment of CTCFL/BORIS, involved in activation of BAG1 gene expression by modulating dimethylation of promoter histone H3 at H3K4 and H3K9. Isoforms 4 and 5 are probably not functional due to the deletion of two conserved methyltransferase motifs. Function as transcriptional corepressor by associating with ZHX1.
DNA (cytosine-5)-methyltransferase 3-like (DNMT3L, UniProt Q9UJW3). Catalytically inactive regulatory factor of DNA methyltransferases. It is essential for the function of DNMT3A and DNMT3B. Activates DNMT3A and DNMT3B by binding to their catalytic domain. Accelerates the binding of DNA and AdoMet to the methyltransferases and dissociates from the complex after DNA binding to the methyltransferases. Recognizes unmethylated histone H3 lysine 4 (H3K4) and induces de novo DNA methylation by recruitment or activation of DNMT3.

Enzyme or complex: DNMT3B-DNMT3L complex